SRY1 (SGD:S000001701)
Organism: Saccharomyces cerevisiae S288C
Type: Gene Ontology causal activity model

Annotated activities:
- SRY1 acts in modified amino acid catabolic process [direct assay: PMID 12951240]
- SRY1 has threo-3-hydroxyaspartate ammonia-lyase activity [direct assay: PMID 12951240]
Other statements:
- SRY1 has no recorded location [no data found: GO_REF:0000015]